Olfr701 (MGI:MGI:3030535)
Organism: Mus musculus
Type: Gene Ontology causal activity model

Annotated activities:
- Or2ag2b acts causally upstream of or within G protein-coupled receptor signaling pathway [sequence alignment: PMID 14611657]
- Or2ag2b acts causally upstream of or within sensory perception of smell [sequence alignment: PMID 14611657]
- Or2ag2b has olfactory receptor activity [sequence alignment: PMID 14611657]
Other statements:
- Or2ag2b (located in membrane) [sequence alignment: PMID 14611657]